ADGRG6-mediated signaling via G-alpha-i (inhibitory), inhibiting adenylate cyclase) following activation by progesterone (Human).
GO-CAM causal activity model. Organism: Homo sapiens.

Activities:
1. G protein-coupled receptor activity, enabled by ADGRG6 [PMID 35394864]
   input: GNAI1 [PMID 35394864]
   occurs in: plasma membrane [PMID 24227709]
   part of: adenylate cyclase-inhibiting G protein-coupled receptor signaling pathway [PMID 35394864]
   small-molecule activator (+): progesterone
   directly positively regulates (+) step 2 (GNAI1 G protein activity) [PMID 37963465]

2. G protein activity, enabled by GNAI1 [PMID 33762731]
   occurs in: cytoplasmic side of plasma membrane [PMID 17635935]
   part of: adenylate cyclase-inhibiting G protein-coupled receptor signaling pathway [PMID 34239069]
   directly negatively regulates (-) step 3 (ADCY6 adenylate cyclase activity) [GO_REF:0000024]

3. adenylate cyclase activity, enabled by ADCY6 [PMID 17916776, PMID 23842570]
   output: 3',5'-cyclic AMP [PMID 17916776, PMID 23842570]
   part of: adenylate cyclase-inhibiting G protein-coupled receptor signaling pathway [GO_REF:0000024]

Gene products: ADCY6, ADGRG6, GNAI1